Ncapd2: innate immunity interactions
Curated in InnateDB. Organism: Mus musculus.

- Complex of 291 interactors (physical association; G3bp1 rna, Mug1 rna, Sepsecs rna, Kif24 rna, Rtn3 rna, Tmem210 rna, Bpifb5 rna, Bcas1 rna, Mamld1 rna, 4933411K16Rik rna, Mfge8 rna, Tead3 rna, Cope rna, P4htm rna, Dnttip1 rna, Rab11fip2 rna, Dnajc10 rna, Src rna, Fbxo28 rna, Fstl4 rna, Mrpl15 rna, Zc3h10 rna, Mob3b rna, Mt4 rna, Bdkrb1 rna, Hmox1 rna, 6030452D12Rik rna, Ubr3 rna, Ikbke rna, Ctnna1 rna, Dcaf7 rna, Kndc1 rna, Camk1g rna, Dcaf5 rna, Hira rna, Ranbp2 rna, Kpnb1 rna, Mink1 rna, BC025446 rna, 1700019G17Rik rna, Ddx17 rna, Taar9 rna, Pgf rna, Mapk8ip2 rna, Rps2 rna, Slc25a4 rna, Chid1 rna, Slc25a1 rna, Pycrl rna, Tmprss3 rna, Gm6460 rna, Draxin rna, Tnxb rna, Fus rna, Rangap1 rna, Stk17b rna, Gtpbp6 rna, Fgfr4 rna, Miox rna, 2310061C15Rik rna, Tnrc6c rna, Nlrc5 rna, Epn1 rna, Dlst rna, Neu1 rna, Asb13 rna, Rere rna, Luc7l2 rna, Srsf1 rna, Ccnc rna, Ebf4 rna, Chd4 rna, Mknk2 rna, Hadh rna, Scarf2 rna, 2310036O22Rik rna, Acsf2 rna, Cxcr4 rna, Ddi2 rna, Mtch2 rna, Zfp692 rna, Ifngr2 rna, March6 rna, Rundc3a rna, Snhg3 rna, Kpna2 rna, Sox15 rna, BC005537 rna, Hdac10 rna, Pcsk7 rna, Npm3 rna, Pfkl rna, Gabarap rna, Serpina10 rna, Ddx51 rna, Sdk2 rna, Csnk1g2 rna, Pi4ka rna, Rnf115 rna, Sumo3 rna, Gnpat rna, Masp2 rna, Tbrg4 rna, Vamp2 rna, Sdf2l1 rna, Alg9 rna, Cth rna, Parvg rna, Tssk5 rna, Sh3rf1 rna, Zranb2 rna, Sec24c rna, Recql5 rna, Psmd6 rna, Parl rna, Rsl24d1 rna, Rnf5 rna, Mdn1 rna, Rab4b rna, Rexo1 rna, Thumpd3 rna, Atp13a2 rna, Pou2af1 rna, Timm23 rna, Chd3 rna, Tmbim6 rna, Ifrd2 rna, Srsf5 rna, Gnas rna, Smg5 rna, Hnrnpab rna, Mal rna, Pex19 rna, Srpr rna, Rnf4 rna, Olfr1163 rna, Traf2 rna, Bap1 rna, Aspa rna, Shisa5 rna, Acaca rna, Ddx50 rna, Olfr684 rna, Rbx1 rna, Coq6 rna, Dtnb rna, Eif4g1 rna, Morc2a rna, Opn5 rna, Anapc2 rna, Lrrc33 rna, Rabggtb rna, Pdia6 rna, Tcf3 rna, Glt8d1 rna, Wdr61 rna, Inhbb rna, Adnp2 rna, Ilf3 rna, Ubp1 rna, Ranbp3 rna, R3hdm1 rna, Mcm7 rna, Xrn2 rna, Hiat1 rna, Mcm4 rna, Pa2g4 rna, P2rx4 rna, Dand5 rna, Slc29a1 rna, Elovl1 rna, Ccna2 rna, Rbm38 rna, Dtymk rna, Appbp2 rna, ORF61 rna, Mef2d rna, Mkrn1 rna, Tkt rna, Ddx49 rna, Dgkz rna, Amy1 rna, Nat10 rna, Ankzf1 rna, Cabin1 rna, Ptp4a2 rna, Lactb2 rna, Pml rna, Imp3 rna, Polr2d rna, Bst2 rna, Emd rna, 2010204K13Rik rna, D4Wsu53e rna, Lrrc71 rna, Rcl1 rna, Arhgap23 rna, Ahcy rna, Bhlhe40 rna, Cyb5r1 rna, Bag3 rna, Ivns1abp rna, Lphn1 rna, Ak2 rna, Spcs3 rna, Tug1 rna, Nedd8 rna, B4galt1 rna, Pitpnm2 rna, 2410001C21Rik rna, Actc1 rna, Rasal1 rna, Rnf123 rna, TDPOZ1 rna, 1300001I01Rik rna, Xrcc6bp1 rna, Rer1 rna, Cyb5b rna, Pcnp rna, Stmn1 rna, Nup62 rna, Gna11 rna, Ncapd2 rna, Dpp7 rna, Vipas39 rna, Arfgap1 rna, Cd72 rna, Mll2 rna, Klhdc2 rna, Mll3 rna, Rmnd1 rna, 2810008D09Rik rna, Wdr77 rna, Slc35c2 rna, Tlk2 rna, Pdcd6 rna, Irf3 rna, Rgl2 rna, Rrnad1 rna, Clk1 rna, BC005624 rna, Zcchc17 rna, Fermt3 rna, Dync1li1 rna, Ing4 rna, Ace rna, Mettl22 rna, Tef rna, Dnaja3 rna, Pafah1b3 rna, Pdcd11 rna, Atp2a1 rna, Sall1 rna, Ctsa rna, Atg4d rna, Rbm6 rna, Slc25a12 rna, Psmb7 rna, Dctn2 rna, Ino80 rna, Chtop rna, Fbxl3 rna, Bmi1 rna, Csnk1d rna, Arl1 rna, Clcn4-2 rna, Tuba3a rna, Oxct1 rna, Trim25 rna, Tbc1d23 rna, Pnp rna, Mbtd1 rna, Trim11 rna, Akt3 rna, Kif1c rna, Prpsap1 rna, Smap2 rna, Larp1 rna, Olfr456 rna, Supt4h1 rna, Spata2 rna, Uhrf1bp1l rna, Sae1 rna). rna immunoprecipitation, B cell, spleen, PMID 23553835
- Eed interacts with Ncapd2 (physical association). coimmunoprecipitation, stem cell, embryo, PMID 24457600; affinity chromatography technology, PMID 24457600